Peptidoglycan biosynthesis in Escherichia coli O6:K15:H31 (strain 536 / UPEC)

Class: Cell wall biogenesis

Member: Phospho-N-acetylmuramoyl-pentapeptide-transferase, gene mraY (ECP_0089), UniProt Q0TLQ2, EC 2.7.8.13
  UDP-N-acetyl-alpha-D-muramoyl-L-alanyl-gamma-D-glutamyl-meso-2,6-diaminopimeloyl-D-alanyl-D-alanine + di-trans,octa-cis-undecaprenyl phosphate = di-trans,octa-cis-undecaprenyl diphospho-N-acetyl-alpha-D-muramoyl-L-alanyl-D-glutamyl-meso-2,6-diaminopimeloyl-D-alanyl-D-alanine + UMP [RHEA:28386]
  Cofactors: Mg(2+)
  Location: Cell inner membrane; Multi-pass membrane protein
  Evidence for the pathway: by sequence model
Member: Biosynthetic peptidoglycan transglycosylase, gene mtgA (ECP_3296), UniProt Q0TCQ1, EC 2.4.99.28
  [GlcNAc-(1->4)-Mur2Ac(oyl-L-Ala-gamma-D-Glu-L-Lys-D-Ala-D-Ala)](n)-di-trans,octa-cis-undecaprenyl diphosphate + beta-D-GlcNAc-(1->4)-Mur2Ac(oyl-L-Ala-gamma-D-Glu-L-Lys-D-Ala-D-Ala)-di-trans,octa-cis-undecaprenyl diphosphate = [GlcNAc-(1->4)-Mur2Ac(oyl-L-Ala-gamma-D-Glu-L-Lys-D-Ala-D-Ala)](n+1)-di-trans,octa-cis-undecaprenyl diphosphate + di-trans,octa-cis-undecaprenyl diphosphate + H(+) [RHEA:23708]
  Location: Cell inner membrane; Single-pass membrane protein
  Function: Peptidoglycan polymerase that catalyzes glycan chain elongation from lipid-linked precursors.
  Evidence for the pathway: by sequence model
Member: UDP-N-acetylglucosamine 1-carboxyvinyltransferase, gene murA (ECP_3276), UniProt Q0TCS1, EC 2.5.1.7
  phosphoenolpyruvate + UDP-N-acetyl-alpha-D-glucosamine = UDP-N-acetyl-3-O-(1-carboxyvinyl)-alpha-D-glucosamine + phosphate [RHEA:18681]
  Location: Cytoplasm
  Evidence for the pathway: by sequence model
Member: UDP-N-acetylmuramate--L-alanine ligase, gene murC (ECP_0093), UniProt Q0TLP8, EC 6.3.2.8
  UDP-N-acetyl-alpha-D-muramate + L-alanine + ATP = UDP-N-acetyl-alpha-D-muramoyl-L-alanine + ADP + phosphate + H(+) [RHEA:23372]
  Location: Cytoplasm
  Evidence for the pathway: by sequence model
Member: UDP-N-acetylmuramoylalanine--D-glutamate ligase, gene murD (ECP_0090), UniProt Q0TLQ1, EC 6.3.2.9
  UDP-N-acetyl-alpha-D-muramoyl-L-alanine + D-glutamate + ATP = UDP-N-acetyl-alpha-D-muramoyl-L-alanyl-D-glutamate + ADP + phosphate + H(+) [RHEA:16429]
  Location: Cytoplasm
  Evidence for the pathway: by sequence model
Member: UDP-N-acetylglucosamine--N-acetylmuramyl-(pentapeptide) pyrophosphoryl-undecaprenol N-acetylglucosamine transferase, gene murG (ECP_0092), UniProt Q0TLP9, EC 2.4.1.227
  di-trans,octa-cis-undecaprenyl diphospho-N-acetyl-alpha-D-muramoyl-L-alanyl-D-glutamyl-meso-2,6-diaminopimeloyl-D-alanyl-D-alanine + UDP-N-acetyl-alpha-D-glucosamine = di-trans,octa-cis-undecaprenyl diphospho-[N-acetyl-alpha-D-glucosaminyl-(1->4)]-N-acetyl-alpha-D-muramoyl-L-alanyl-D-glutamyl-meso-2,6-diaminopimeloyl-D-alanyl-D-alanine + UDP + H(+) [RHEA:31227]
  Location: Cell inner membrane; Peripheral membrane protein; Cytoplasmic side
  Evidence for the pathway: by sequence model
